CTTN
Organism: Homo sapiens
Protein name: Src substrate cortactin

Receptors in cell-cell communication lists:
- ENG (Endoglin): listed by Cellinker (via LIANA)